Compound: Sudan II
KEGG compound C19526
Also called: C.I. Solvent Orange 7

[Properties]
- Formula: C18H16N2O
- Exact mass: 276.1263
- Mol weight: 276.33

[Cross-references]
- CAS: 3118-97-6
- PubChem: 124490198
